Candidate Homo sapiens genes, from OCR of the figure and alias matching: AKT1, AKT2, SLC2A4, AKT3

Caption: Schematic diagram of the research hypothesis. Hyperandrogenism and hyperinsulinemia are main clinical endocrine features of PCOS. Exercise can adjust the androgen level, as well as increase the sensitivity of insulin by activating PI3K-Akt insulin signaling pathways. 5αR1 has certain effects on insulin resistance and can synthesize dihydrotestosterone by metabolizing testosterone. 5αR1 may be the target of androgen and insulin for exercise-induced regulation.
Paper: Exercise activates the PI3K-AKT signal pathway by decreasing the expression of 5α-reductase type 1 in PCOS rats. Chuyan Wu, et al. Sci Rep. 2018;8:7982. PMC5964186, F1
Pathway figure: Schematic diagram of the research hypothesis
